Organism: multiple species (generic pathway)

Steps (the source gives no order; links and order are inferred where one step's product is used by another):

(1) Transport
proDPP [Golgi apparatus] -> proDPP
Where:
  proDPP = complex of 2 ?, 2 DPP
  ? (as a complex) = complex of ?
  DPP (as a complex) = complex of DPP
  DPP: family of Drosophila melanogaster dpp
Leads to: step 2

(2) Truncation
proDPP -> 2 DPP + 2 ?
Catalysed by: FUR1
Where:
  FUR1: family of Drosophila melanogaster Fur1
Leads to: step 3

(3) Transport
2 DPP -> 2 DPP
Leads to: step 8, step 4

(4) Heterodimer association
2 DPP + SOG + TSG -> SOG/TSG DPP dimer
Where:
  SOG: family of Drosophila melanogaster sog
  TSG: family of Drosophila melanogaster tsg
  SOG/TSG DPP dimer = complex of 2 DPP, SOG, TSG
Leads to: step 5

(5) Dissociation
SOG/TSG DPP dimer -> 2 DPP + SOG + TSG
Catalysed by: TLD
Where:
  TLD: family of Drosophila melanogaster tld
Leads to: step 8, step 4

(6) State transition
TKV -> 2 TKV
Compartment: endoplasmic reticulum
Where:
  TKV: family of Drosophila melanogaster tkv
  TKV (as a complex) = complex of TKV
Leads to: step 7

(7) Transport
2 TKV [endoplasmic reticulum] -> 2 TKV [cytosol]
Leads to: step 8

(8) Heterodimer association
2 TKV [cytosol] + 2 DPP -> DPP dimer/ TKV [cytosol]
Where:
  DPP dimer/ TKV = complex of 2 TKV, 2 DPP
Leads to: step 11

(9) State transition
PUT -> 2 PUT
Compartment: endoplasmic reticulum
Where:
  PUT: family of Drosophila melanogaster put
  PUT (as a complex) = complex of PUT
Leads to: step 10

(10) Transport
2 PUT [endoplasmic reticulum] -> 2 PUT [cytosol]
Leads to: step 11

(11) Heterodimer association
2 PUT + DPP dimer/ TKV -> TKV/DPP/ PUT
Compartment: cytosol
Where:
  TKV/DPP/ PUT = complex of 2 TKV, 2 PUT, 2 DPP
Leads to: step 12

(12) State transition
TKV/DPP/ PUT + 8 ATP -> phosphoTKV/ DPP/PUT + 8 ADP
Compartment: cytosol
Catalysed by: PUT
Where:
  phosphoTKV/ DPP/PUT = complex of 2 TKV, 2 DPP, 2 PUT
Leads to: step 27, step 13

(13) Heterodimer association
phosphoTKV/ DPP/PUT + MAD -> PUT/DPP phosphoTKV MAD
Compartment: cytosol
Where:
  MAD: family of Drosophila melanogaster Mad
  PUT/DPP phosphoTKV MAD = complex of 2 TKV, 2 PUT, 2 DPP, MAD
Leads to: step 14

(14) State transition
2 ATP + PUT/DPP phosphoTKV MAD -> PUT/DPP phosphoTKV phosphoMAD + 2 ADP
Compartment: cytosol
Catalysed by: TKV
Where:
  PUT/DPP phosphoTKV phosphoMAD = complex of MAD, 2 TKV, 2 DPP, 2 PUT
Leads to: step 15

(15) Dissociation
PUT/DPP phosphoTKV phosphoMAD -> MAD + phosphoTKV/ DPP/PUT
Compartment: cytosol
Leads to: step 16, step 23, step 27, step 13

(16) State transition
MAD -> 3 MAD
Compartment: cytosol
Where:
  MAD (as a complex) = complex of MAD
Leads to: step 17

(17) State transition
MED + 3 MAD -> MED/ phosphoMAD + MAD
Compartment: cytosol
Where:
  MED: family of Drosophila melanogaster Med, Mad
  MED/ phosphoMAD = complex of 2 MAD, MED
Leads to: step 18, step 16, step 23

(18) Transport
MED/ phosphoMAD [cytosol] -> MED/ phosphoMAD [nucleus]
Leads to: step 28, step 19, step 29

(19) Dissociation
MED/ phosphoMAD -> MED + MAD
Compartment: nucleus
Catalysed by: PPM1A | PDP
Where:
  PPM1A: family of Drosophila melanogaster alph
  PDP: family of Drosophila melanogaster Pdp
Leads to: step 20, step 21, step 22

(20) Transport
MAD [nucleus] -> MAD [cytosol]
Leads to: step 13

(21) Transport
MED [nucleus] -> MED [cytosol]
Leads to: step 17

(22) Transport
MAD [nucleus] -> MAD [cytosol]
Leads to: step 13

(23) Heterodimer association
LACK + MAD -> phosphoMAD LACK
Compartment: cytosol
Where:
  LACK: family of Drosophila melanogaster Smurf
  phosphoMAD LACK = complex of MAD, LACK
Leads to: step 24

(24) State transition
phosphoMAD LACK -> phosphoMAD LACK
Compartment: cytosol
Catalysed by: LACK
Leads to: step 25

(25) Dissociation
phosphoMAD LACK -> MAD + LACK
Compartment: cytosol
Leads to: step 23, step 26

(26) State transition
MAD -> (degraded)
Compartment: cytosol

(27) Heterodimer association
DAD + phosphoTKV/ DPP/PUT -> phosphoTKV/ DPP/PUT DAD
Compartment: cytosol
Where:
  phosphoTKV/ DPP/PUT DAD = complex of DAD, 2 DPP, 2 PUT, 2 TKV

(28) Heterodimer association
MED/ phosphoMAD + NEJ -> NEJ/MED/ phosphoMAD
Compartment: nucleus
Where:
  NEJ: family of Drosophila melanogaster nej
  NEJ/MED/ phosphoMAD = complex of MED, 2 MAD, NEJ

(29) Heterodimer association
MED/ phosphoMAD + SHN -> SHN/MED/ phosphoMAD
Compartment: nucleus
Where:
  SHN/MED/ phosphoMAD = complex of SHN, MED, 2 MAD

(30) Truncation
2 DPP full length -> 2 ? + 2 DPP
Compartment: Golgi apparatus
Catalysed by: FUR1
Where:
  DPP full length (as a complex) = complex of DPP full length
  DPP full length: family of Drosophila melanogaster dpp

These steps make up the pathway: DPP_signaling_pathway
PANTHER Pathway P06213